Pathway figure: Molecular perspective on targeted therapy in breast cancer: a review of current status
Paper: Molecular perspective on targeted therapy in breast cancer: a review of current status. Busra Demir Cetinkaya, et al. Med Oncol. 2022;39(10):149. PMC9281252, F1

Caption: Trastuzumab and pertuzumab inhibit HER2 signaling by binding to the extracellular domain of HER2. Lapatinib, neratinib, tucatinib, and pyrotinib inhibit HER signaling by binding to the intracellular tyrosine kinase domain of the Her family members. EGFR epidermal growth factor receptor, HER human epidermal growth factor receptor, MEK MAP kinase kinase, ERK MAP kinase, PI3K phosphoinositide 3-kinases (adapted from “HER2 Signaling Pathway”, by BioRender.com (2022). Retrieved from https://app.biorender.com/biorender-templates)
